A KEGG ortholog group

Pathways
Calcium signaling pathway (map04020)
Neuroactive ligand-receptor interaction (map04080)
Hormone signaling (map04081)
Gastric acid secretion (map04971)

Functional classification
KEGG Orthology (KO) > Brite Hierarchies > Protein families: signaling and cellular processes > G protein-coupled receptors
G protein-coupled receptors > Rhodopsin family > Peptide > Cholecystokinin

This ortholog is cholecystokinin B receptor.
KEGG ortholog K04195
Symbol: CCKBR

Genes in model organisms
Homo sapiens (human): CCKBR
Mus musculus (house mouse): Cckbr
Rattus norvegicus (rat): Cckbr

Cross-references
GO: 0004951

References
Schmitz F et al. Identification of CCK-B/gastrin receptor splice variants in human peripheral blood mononuclear cells. Regul Pept 101:25-33 (2001) doi:10.1016/S0167-0115(01)00281-6
